Organism: Mus musculus
Source: PhosphoSitePlus regulatory sites

Modified sites with a known effect (4):
- Y231 phosphorylation: LLPLRRGyIGVVNRS | domain Dynamin_M | process: cytoskeletal reorganization | note: promotes focal adhesion turnover | PMID 21411625
- Y597 phosphorylation: NTEQRNVyKDLRQIE | domain PH | process: cytoskeletal reorganization | note: promotes focal adhesion turnover | PMID 21411625
- S764 phosphorylation: LQNTSGHsPTPQRRP | function: enzymatic activity, inhibited | process: signaling pathway regulation | note: phosphorylation of this site inhibits Fc gamma R-mediated phagocytosis | PMID 32510172
- S848 phosphorylation: GIPPGVPsRRAPAAP | function: receptor internalization, induced; molecular association, regulation | process: endocytosis, induced | protein binding: BIN1 (disrupted) | PMID 36445308

Protein: Dnm2 (dynamin 2)
Protein type: EC 3.6.5.5; Hydrolase; Microtubule-binding; Motility/polarity/chemotaxis; Vesicle
UniProt: P39054
